# C1x-C8x:*-*:C8y+C8y-C8y+C8y; C1x-C8x:*-*:C8y+C8y-C8y+C8y; C1x-C8x:*-*:C8y+C8y-C8y+C8y; C1x-C8x:*-*:C8y+C8y-C8y+C8y; N4x-N5x:*-*:C8y+C8y-C8y+C8y; N4x-N5x:*-*:C8y+C8y-C8y+C8y
KEGG reaction class RC00885 (atom-type changes at the reaction centre, the different atoms and the matched atoms)

[Substrate-product pairs]
- Uroporphyrinogen III / Uroporphyrin III
- Protoporphyrinogen IX / Protoporphyrin
- Coproporphyrinogen III / Coproporphyrin III
- Uroporphyrinogen I / Uroporphyrin I
- Coproporphyrinogen I / Coproporphyrin I

[Reactions]
- Uroporphyrinogen III + Acceptor <=> Uroporphyrin III + 6 H+ + Reduced acceptor (R03195)
- Protoporphyrinogen IX + 3 Oxygen <=> Protoporphyrin + 3 Hydrogen peroxide (R03222)
- Coproporphyrinogen III + 3 Oxygen <=> Coproporphyrin III + 3 Hydrogen peroxide (R04178)
- Uroporphyrinogen I + Reduced acceptor <=> Uroporphyrin I + Acceptor + 6 H+ (R04971)
- Coproporphyrinogen I + Acceptor <=> Coproporphyrin I + Reduced acceptor + 6 H+ (R04973)
- Protoporphyrinogen IX + 3 Quinone <=> Protoporphyrin + 3 Hydroquinone (R09489)
- Protoporphyrinogen IX + 3 Acceptor <=> Protoporphyrin + 3 Reduced acceptor (R12605)

[Pathways]
- Porphyrin metabolism (rn00860)
- Metabolic pathways (rn01100)
- Biosynthesis of secondary metabolites (rn01110)
- Biosynthesis of cofactors (rn01240)

[Orthologs]
- menaquinone-dependent protoporphyrinogen oxidase [EC:1.3.5.3] (K00230)
- protoporphyrinogen/coproporphyrinogen III oxidase [EC:1.3.3.4 1.3.3.15] (K00231)
- protoporphyrinogen IX oxidase [EC:1.3.99.-] (K08973)
